Medrysone (USAN)
KEGG drug D02289
Also called: HMS (TN)

## Properties
- Formula: C22H32O3
- Exact mass: 344.2351
- Mol weight: 344.49

## Efficacy
- Anti-inflammatory (ophthalmic), Glucocorticoid receptor agonist

## Targets
- NR3C1 (GR)

## Pathways of the targets
- Neuroactive ligand-receptor interaction (hsa04080)

## Class
- Anti-inflammatory
- DG01955  Corticosteroid
- DG02068  Glucocorticoid

## Classification
- Anatomical Therapeutic Chemical (ATC) classification > S SENSORY ORGANS > S01 OPHTHALMOLOGICALS > S01B ANTIINFLAMMATORY AGENTS > S01BA Corticosteroids, plain > S01BA08 Medrysone
- Drug groups > Anti-inflammatory > DG01955  Corticosteroid > DG02068  Glucocorticoid
- Target-based classification of drugs > Nuclear receptors > Estrogen like receptors > 3-Ketosteroid receptor > NR3C1 (GR)

## Comment
- Same as: C14643
- ATC code: S01BA08

## Cross-references
- CAS: 2668-66-8
- PubChem: 7849348
- LigandBox: D02289
- NIKKAJI: J7.644I
